Pathway: L-leucine biosynthesis
Organism: Thermodesulfovibrio yellowstonii (strain ATCC 51303 / DSM 11347 / YP87)

Class: Amino-acid biosynthesis

Sub-pathway: L-leucine from 3-methyl-2-oxobutanoate
Step 2 of 4: 3-isopropylmalate dehydratase large subunit, gene leuC (THEYE_A0867), UniProt B5YKE0, EC 4.2.1.33
  (2R,3S)-3-isopropylmalate = (2S)-2-isopropylmalate [RHEA:32287]
  Cofactors: [4Fe-4S] cluster
  Evidence for the pathway: by sequence model
Step 2 of 4: 3-isopropylmalate dehydratase small subunit, gene leuD (THEYE_A0115), UniProt B5YHE5, EC 4.2.1.33
  (2R,3S)-3-isopropylmalate = (2S)-2-isopropylmalate [RHEA:32287]
  Evidence for the pathway: by sequence model
